A compound

[Properties]
* Formula: C7H14N2O4S
* Exact mass: 222.0674
* Mol weight: 222.26

[Classification]
* Pesticides > Obsolete pesticides > Insecticides > Carbamate insecticide

The compound described above: Aldoxycarb
KEGG compound C18906

[Cross-references]
* CAS: 1646-88-4
* PubChem: 124489578
* ChEBI: 82051
